(-)-trans-Isopiperitenol
KEGG compound C01123

## Properties
Formula: C10H16O
Exact mass: 152.1201
Mol weight: 152.23

## Reactions
(S)-Limonene + [Reduced NADPH---hemoprotein reductase] + Oxygen <=> (-)-trans-Isopiperitenol + [Oxidized NADPH---hemoprotein reductase] + H2O (R02469, EC 1.14.14.99)
(-)-trans-Isopiperitenol + NAD+ <=> (-)-Isopiperitenone + NADH + H+ (R03261, EC 1.1.1.223)

## Pathways
Monoterpenoid biosynthesis (map00902)
Biosynthesis of secondary metabolites (map01110)

## Classification
Lipids > PR  Prenol lipids > PR01 Isoprenoids > PR0102 C10 isoprenoids (monoterpenes) > PR010209 Menthane monoterpenoids
Phytochemical compounds > Terpenoids > Monoterpenoids (C10) > Cyclic monoterpenes

## Cross-references
PubChem: 4354
ChEBI: 15406
LIPIDMAPS: LMPR0102090006
KNApSAcK: C00000815
J-GLOBAL: J487.293B
